MNXR160803: Phosphatidylinositol-4-phosphate 5-phosphatase (20:5(5Z,8Z,11Z,14Z,17Z)/18:2(9Z,12Z))

Reaction: 1-Phosphatidyl-1D-myo-inositol 4,5-bisphosphate(20:5(5Z,8Z,11Z,14Z,17Z)/18:2(9Z,12Z)) (MNXM1093661) + H2O (WATER) = 1-Phosphatidyl-1D-myo-inositol 4-phosphate(20:5(5Z,8Z,11Z,14Z,17Z)/18:2(9Z,12Z)) (MNXM1093679) + phosphate (MNXM9)
Not balanced or not checked.
Compounds:
- 1-Phosphatidyl-1D-myo-inositol 4,5-bisphosphate(20:5(5Z,8Z,11Z,14Z,17Z)/18:2(9Z,12Z)) (MNXM1093661; biggM:pail45p205n3182n6)
- H2O (WATER; mnx:WATER), H2O, charge 0, SMILES [H]O[H]
- 1-Phosphatidyl-1D-myo-inositol 4-phosphate(20:5(5Z,8Z,11Z,14Z,17Z)/18:2(9Z,12Z)) (MNXM1093679; biggM:pail4p205n3182n6)
- phosphate (MNXM9; chebi:43474), HO4P, charge -2, SMILES [H]OP(=O)([O-])[O-]

The same reaction in each source database:
- BiGG PIP5P_EPA_LNA_c (Phosphatidylinositol-4-phosphate 5-phosphatase (20:5(5Z,8Z,11Z,14Z,17Z)/18:2(9Z,12Z))): Phosphate + 1-Phosphatidyl-1D-myo-inositol 4-phosphate(20:5(5Z,8Z,11Z,14Z,17Z)/18:2(9Z,12Z)) = H2O H2O + 1-Phosphatidyl-1D-myo-inositol 4,5-bisphosphate(20:5(5Z,8Z,11Z,14Z,17Z)/18:2(9Z,12Z))
